flavin biosynthesis III (fungi) (MetaCyc pathway; reactions matched in BKMS-react)

- riboflavin synthase (EC 2.5.1.9) [Saccharomyces cerevisiae S288C RIB5; Escherichia coli K-12 ribC; Bacillus subtilis subsp. subtilis str. 168 ribE]: 2 6,7-dimethyl-8-(1-D-ribityl)lumazine = riboflavin + 4-(1-D-ribitylamino)-5-amino-2,6-dihydroxypyrimidine
   note: natural substrates
   ids: KEGG R00066; MetaCyc RIBOFLAVIN-SYN-RXN; SABIO-RK 653; BRENDA BR47473
- 3,4-dihydroxy-2-butanone-4-phosphate synthase (EC 4.1.99.12) [Saccharomyces cerevisiae S288C RIB3; Escherichia coli K-12 ribB; Arabidopsis thaliana RIBA1, RIBA2; Bacillus subtilis subsp. subtilis str. 168 ribBA]: D-ribulose 5-phosphate = formate + L-3,4-dihydroxybutan-2-one 4-phosphate
   note: natural substrates
   ids: KEGG R07281; MetaCyc DIOHBUTANONEPSYN-RXN; SABIO-RK 9052; BRENDA BR48836
- 2,5-diamino-6-(ribosylamino)-4(3H)-pyrimidinone 5'-phosphate reductase (EC 1.1.1.302) [Saccharomyces cerevisiae S288C RIB7]: 2,5-diamino-6-(5-phospho-D-ribitylamino)pyrimidin-4(3H)-one + NAD+ = 2,5-diamino-6-(5-phospho-D-ribosylamino)pyrimidin-4(3H)-one + NADH + H+
   note: natural substrates
   ids: KEGG R09375; MetaCyc RXN-10057; BRENDA BR49150_WOP,BS402325
- no enzyme assigned; diaminohydroxyphosphoribosylaminopyrimidine deaminase (EC 3.5.4.26) [Saccharomyces cerevisiae S288C RIB2; Escherichia coli K-12 ribD; Arabidopsis thaliana PYRD; Bacillus subtilis subsp. subtilis str. 168 ribD]: 2,5-Diamino-6-(5-phospho-D-ribitylamino)pyrimidin-4(3H)-one + H2O <=> 5-Amino-6-(5'-phospho-D-ribitylamino)uracil + Ammonia
   note: deaminase; natural substrates
   ids: KEGG R09377; MetaCyc RXN-10058
- 6,7-dimethyl-8-ribityllumazine synthase (EC 2.5.1.78) [Saccharomyces cerevisiae S288C RIB4; Escherichia coli K-12 ribE; Arabidopsis thaliana At2g44050; Bacillus subtilis subsp. subtilis str. 168 ribH]; riboflavin synthase (EC 2.5.1.9) [Saccharomyces cerevisiae S288C RIB5; Escherichia coli K-12 ribC; Bacillus subtilis subsp. subtilis str. 168 ribE]: 1-deoxy-L-glycero-tetrulose 4-phosphate + 5-amino-6-(D-ribitylamino)uracil = 6,7-dimethyl-8-(D-ribityl)lumazine + 2 H2O + phosphate
   note: natural substrates
   ids: KEGG R04457; MetaCyc LUMAZINESYN-RXN; SABIO-RK 7642,8561; BRENDA BR49183,BS411397,BS422660
- 5-amino-6-(5-phospho-D-ribitylamino)uracil phosphatase (EC 3.1.3.104) [Escherichia coli K-12 ybjI, yigB; Arabidopsis thaliana FHY1, GPP1, PYRP2; Bacillus subtilis subsp. subtilis str. 168 ycsE, yitU, ywtE]: 5-amino-6-(5-phospho-D-ribitylamino)uracil + H2O = 5-amino-6-(D-ribitylamino)uracil + phosphate
   note: natural substrates
   ids: KEGG R07280; MetaCyc RIBOPHOSPHAT-RXN; SABIO-RK 8920; BRENDA BR51773
- CTP-dependent riboflavin kinase (EC 2.7.1.161); riboflavin kinase (EC 2.7.1.26) [Homo sapiens RFK; Mus musculus Rfk; Saccharomyces cerevisiae S288C FMN1; Escherichia coli K-12 ribF; Arabidopsis thaliana FHY; Bacillus subtilis subsp. subtilis str. 168 ribC, ribR]: ATP + riboflavin = ADP + FMN
   note: natural substrates
   ids: KEGG R00549; MetaCyc RIBOFLAVINKIN-RXN; SABIO-RK 277; BRENDA BR47765
- FAD synthase (EC 2.7.7.2) [Homo sapiens FLAD1; Mus musculus Flad1; Saccharomyces cerevisiae S288C FAD1; Escherichia coli K-12 ribF; Arabidopsis thaliana FADS1, RIBF1, RIBF2; Bacillus subtilis subsp. subtilis str. 168 ribC]: ATP + FMN = diphosphate + FAD
   note: natural substrates
   ids: KEGG R00161; MetaCyc FADSYN-RXN; SABIO-RK 390; BRENDA BR47867
- GTP cyclohydrolase II (EC 3.5.4.25) [Saccharomyces cerevisiae S288C RIB1; Escherichia coli K-12 ribA; Arabidopsis thaliana RIBA1, RIBA3; Bacillus subtilis subsp. subtilis str. 168 ribBA]: GTP + 4 H2O = formate + 2,5-diamino-6-hydroxy-4-(5-phospho-D-ribosylamino)pyrimidine + 2 phosphate
   note: multi-step reaction; natural substrates, multi-step reaction
   ids: KEGG R00425; MetaCyc GTP-CYCLOHYDRO-II-RXN; BRENDA BR26117
Gene names in square brackets are Swiss-Prot proteins with that EC number.